Curated chemical-gene interactions, Comparative Toxicogenomics Database
Organism: Oryctolagus cuniculus

Interactions in context:
- UGT1A7 protein results in increased glucuronidation of the compound (PMID 9264550)

Compound: octyl gallate (MeSH C016627)
